MNXR184875: Methylcatechol 2,3-dioxygenase

Reaction: 3-methylcatechol (MNXM1064) + O2 (MNXM735438) = 2-hydroxy-5-methyl-6-oxohexa-2,4-dienoate (MNXM1370837) + H(+) (MNXM1)
Mass and charge balanced.
Compounds:
- 3-methylcatechol (MNXM1064; chebi:18404), C7H8O2, charge 0, SMILES CC1=CC=CC(O)=C1O
- O2 (MNXM735438; chebi:15379), O2, charge 0, SMILES O=O
- 2-hydroxy-5-methyl-6-oxohexa-2,4-dienoate (MNXM1370837; seedM:cpd25418), C7H7O4, charge -1, SMILES CC(C=O)C=CC(=O)C(=O)[O-]
- H(+) (MNXM1; mnx:PROTON), H, charge 1, SMILES [H+]

The same reaction in each source database:
- ModelSEED rxn42937 (Methylcatechol 2,3-dioxygenase): O2 + 3-Methylcatechol = H+ + 2-hydroxy-5-methyl-6-oxohexa-2,4-dienoate
